MNXR153605: reaction in the MetaNetX namespace

Reaction: GDP (MNXM1103285) + Fucose rhamnose rhamnose phenol phthiocerol dimycocerosate (Mtb) (MNXM7363) = GDP-L-fucose (MNXM1364175) + Rhamnose rhamnose phenol phthiocerol dimycocerosate (Mtb) (MNXM7742)
Not balanced or not checked.
Compounds:
- GDP (MNXM1103285; chebi:58189), C10H12N5O11P2, charge -3, SMILES NC1=NC2=C(N=CN2[C@@H]2O[C@H](COP(=O)([O-])OP(=O)([O-])[O-])[C@@H](O)[C@H]2O)C(=O)N1
- Fucose rhamnose rhamnose phenol phthiocerol dimycocerosate (Mtb) (MNXM7363; biggM:frrppdima)
- GDP-L-fucose (MNXM1364175; chebi:17009), C16H25N5O15P2, charge 0, SMILES C[C@@H]1OC(OP(=O)(O)OP(=O)(O)OC[C@H]2O[C@@H](N3C=NC4=C3N=C(N)NC4=O)[C@H](O)[C@@H]2O)[C@@H](O)[C@H](O)[C@@H]1O
- Rhamnose rhamnose phenol phthiocerol dimycocerosate (Mtb) (MNXM7742; biggM:rrppdima)

The same reaction in each source database:
- BiGG FRRPPDIMAS: GDP C10H12N5O11P2 + H+ + Fucose rhamnose rhamnose phenol phthiocerol dimycocerosate (Mtb) = GDP-L-fucose + Rhamnose rhamnose phenol phthiocerol dimycocerosate (Mtb)
